Isopentenyl diphosphate biosynthesis via DXP pathway in Pelagibacter ubique (strain HTCC1062)

Class: Isoprenoid biosynthesis

Sub-pathway: isopentenyl diphosphate from 1-deoxy-D-xylulose 5-phosphate
Step 1 of 6: 1-deoxy-D-xylulose 5-phosphate reductoisomerase, gene dxr (SAR11_0912), UniProt Q4FM64, EC 1.1.1.267
  1-deoxy-D-xylulose 5-phosphate + NADPH + H(+) => 2-C-methyl-D-erythritol 4-phosphate + NADP(+) [RHEA:13717]
  Cofactors: Mg(2+), Mn(2+)
  Evidence for the pathway: by sequence model
Step 2 of 6: Bifunctional enzyme IspD/IspF, gene ispDF (SAR11_0945), UniProt Q4FM31, EC 2.7.7.60, 4.6.1.12
  2-C-methyl-D-erythritol 4-phosphate + CTP + H(+) = 4-CDP-2-C-methyl-D-erythritol + diphosphate [RHEA:13429]
  4-CDP-2-C-methyl-D-erythritol 2-phosphate = 2-C-methyl-D-erythritol 2,4-cyclic diphosphate + CMP [RHEA:23864]
  Cofactors: a divalent metal cation
  Function: Bifunctional enzyme that catalyzes the formation of 4-diphosphocytidyl-2-C-methyl-D-erythritol from CTP and 2-C-methyl-D-erythritol 4-phosphate (MEP) (IspD), and catalyzes the conversion of 4-diphosphocytidyl-2-C-methyl-D-erythritol 2-phosphate (CDP-ME2P) to 2-C-methyl-D-erythritol 2,4-cyclodiphosphate (ME-CPP) with a corresponding release of cytidine 5-monophosphate (CMP) (IspF).
  Evidence for the pathway: by sequence model
Step 3 of 6: 4-diphosphocytidyl-2-C-methyl-D-erythritol kinase, gene ispE (SAR11_0105), UniProt Q4FPG0, EC 2.7.1.148
  4-CDP-2-C-methyl-D-erythritol + ATP = 4-CDP-2-C-methyl-D-erythritol 2-phosphate + ADP + H(+) [RHEA:18437]
  Function: Catalyzes the phosphorylation of the position 2 hydroxy group of 4-diphosphocytidyl-2C-methyl-D-erythritol.
  Evidence for the pathway: by sequence model
Step 4 of 6: Bifunctional enzyme IspD/IspF, gene ispDF (SAR11_0945), UniProt Q4FM31, EC 2.7.7.60, 4.6.1.12
  2-C-methyl-D-erythritol 4-phosphate + CTP + H(+) = 4-CDP-2-C-methyl-D-erythritol + diphosphate [RHEA:13429]
  4-CDP-2-C-methyl-D-erythritol 2-phosphate = 2-C-methyl-D-erythritol 2,4-cyclic diphosphate + CMP [RHEA:23864]
  Cofactors: a divalent metal cation
  Evidence for the pathway: by sequence model
Step 5 of 6: 4-hydroxy-3-methylbut-2-en-1-yl diphosphate synthase (flavodoxin), gene ispG (SAR11_0517), UniProt Q4FNA0, EC 1.17.7.3
  (2E)-4-hydroxy-3-methylbut-2-enyl diphosphate + oxidized [flavodoxin] + H2O + 2 H(+) = 2-C-methyl-D-erythritol 2,4-cyclic diphosphate + reduced [flavodoxin] [RHEA:43604]
  Cofactors: [4Fe-4S] cluster
  Evidence for the pathway: by sequence model
